References for The One Electron Transmembrane Transfer Complex (HmcABCDEF) Family (TC 5.B.13)
============================================================

Dörries, M., L. Wöhlbrand, M. Kube, R. Reinhardt, and R. Rabus. (2016). Genome and catabolic subproteomes of the marine, nutritionally versatile, sulfate-reducing bacterium Desulfococcus multivorans DSM 2059. BMC Genomics 17: 918.
Pires, R.H., S.S. Venceslau, F. Morais, M. Teixeira, A.V. Xavier, and I.A. Pereira. (2006). Characterization of the Desulfovibrio desulfuricans ATCC 27774 DsrMKJOP complex--a membrane-bound redox complex involved in the sulfate respiratory pathway. Biochemistry 45: 249-262.